3-methyl-5-hydroxy-6-(3-carboxy-3-oxopropenyl)-1H-2-pyridon (cpd25860) in ModelSEED biochemistry

formula C10H8NO5, charge -1, mass 223.0; SMILES Cc1cc(O)c(/C=C\C(=O)C(=O)[O-])[nH]c1=O; InChIKey KZKAPBFJJOTREP-IHWYPQMZSA-M

MetaCyc CPD-983

Formed in:
- O2 + 5,6-Dihydroxy-3-methyl-2-oxo-1,2-dihydroquinoline => H+ + 3-methyl-5-hydroxy-6-(3-carboxy-3-oxopropenyl)-1H-2-pyridon (rxn24160, EC 1.13.11.-)
Consumed in:
- H2O + 3-methyl-5-hydroxy-6-(3-carboxy-3-oxopropenyl)-1H-2-pyridon => 2-oxobut-3-enanoate + 2,5,6-trihydroxy-3-methylpyridine (rxn24161, EC 4.2.1.-)